Model depicting the functions of (p)ppGpp
ppGpp negatively impacts ribosome assembly affecting growth and antimicrobial tolerance in Gram-positive bacteria. Rebecca M. Corrigan, et al. Proc Natl Acad Sci U S A. 2016 Mar 22;113(12):E1710-E1719. PMC4812758, F7

Model depicting the functions of (p)ppGpp. Upon exposure to nutrient deprivation, the bacteria respond by activating the stringent response. This response is controlled by two nucleotide messengers, ppGpp and pppGpp, which function to shut down active growth and promote survival. [1] Once synthesized, these nucleotides can bind to the RNAP in Gram-negative bacteria, leading to altered transcription and decreased growth. In Gram-positive bacteria, these nucleotides instead bind to HprT and Gmk, two enzymes involved in the GTP synthesis pathway. Here, they inactivate the functions of these enzymes, resulting in decreased intracellular levels of GTP. This in turn results in altered transcription of a number of genes, mediated in part by the GTP-regulated control of the transcriptional repressor CodY and also by a decrease in the availability of GTP as an initiating nucleotide for transcription. [2] (p)ppGpp can bind to bacterial GTPases. In unstressed cells, these proteins associate with the ribosome and are thought to control the ribosome maturation processes leading to the formation of 70S ribosomes. In stressed cells, the synthesis and binding of (p)ppGpp to these enzymes inhibits their GTPase activity, resulting in decreased 50S and 30S association and a reduction in the number of mature 70S ribosomes. This in turn slows growth, a consequence of which is an increase in the tolerance of bacterial cells to antimicrobials. [3] In addition to factors controlling transcription and ribosomal assembly, (p)ppGpp can also bind to proteins involved in translation, such as the elongation factors EFG and EF-Tu, replication, such as DnaG or lipid metabolism. Binding of (p)ppGpp to these proteins inhibits their function, again promoting a slower growth state.
